Relations of Homo sapiens AARS1 in PathBank, through Pathway Commons
The pairs below are inferred automatically from reactions and complexes. Any citations are for those, not for the pair itself.

AARS1 catalyses a step that follows the step catalysed by SCLY [PMID 1483038, 7654687, 16906134, 20164179]; SLC1A4 [PMID 11824937].
AARS1 catalyses a step that precedes the step catalysed by ADSL; AK1; AMPD1 [PMID 1429593, 7654687, 9857047, 16906134]; APRT; ASNS; DARS1; ENPP1; EPRS1; NARS1; PRPS1L1; SEPHS2.